δ-guaiene biosynthesis

Organisms with evidence: Artemisia annua, Tanacetum parthenium, Aquilaria crassna, Lactuca sativa, Pogostemon cablin, Cichorium intybus, Abies grandis
Source: MetaCyc

Identifier: PWY-6669
Synonyms: δ-guaiene biosynthesis
Pathway class: Sesquiterpenoid Biosynthesis
Expected taxonomic range: Viridiplantae
Expected taxonomic range: Viridiplantae

Steps:
1. (2E,6E)-farnesyl diphosphate => (+)-germacrene A + diphosphate (EC 4.2.3.23; RXN-11527)
   enzyme: germacrene A synthase [Artemisia annua], encoded by GAS (Q1PDD2)
   enzyme: germacrene A synthase [Tanacetum parthenium], encoded by GAS (F8UL80)
   enzyme: δ-guaiene synthase [Aquilaria crassna], encoded by C3 (D0VMR7), C2 (D0VMR6)
   enzyme: germacrene A synthase [Lactuca sativa], encoded by LTC1 (Q8S3A6), LTC2 (Q8S3A5); cofactors: Mg2+
   enzyme: germacrene A synthase [Pogostemon cablin], encoded by PatTpsCF2 (Q49SP5)
   enzyme: germacrene A synthase [Cichorium intybus], encoded by CiGASsh (Q8LSC2), CiGASlo (Q8LSC3)
   enzyme: germacrene A synthase [Lactuca sativa], encoded by LTC1 (Q8S3A6), LTC2 (Q8S3A5)
   enzyme: δ-selinene synthase [Abies grandis], encoded by f-δsel1 (O64404)
   enzyme: germacrene A synthase [Abies grandis], encoded by f-δsel1 (O64404)
2. (+)-germacrene A => δ-guaiene (RXN-11909)
   enzyme: δ-guaiene synthase [Aquilaria crassna], encoded by C2 (D0VMR6), C3 (D0VMR7)

Genes (9): GAS, C3, LTC1, PatTpsCF2, CiGASsh, CiGASlo, LTC2, f-δsel1, C2
